DTTP biosynthesis in Vibrio atlanticus (strain LGP32) (Vibrio splendidus (strain Mel32))

Class: Pyrimidine metabolism

Member: Thymidylate synthase, gene thyA (VS_0527), UniProt B7VJ78, EC 2.1.1.45
  dUMP + (6R)-5,10-methylene-5,6,7,8-tetrahydrofolate = 7,8-dihydrofolate + dTMP [RHEA:12104]
  Location: Cytoplasm
  Function: Catalyzes the reductive methylation of 2'-deoxyuridine-5'-monophosphate (dUMP) to 2'-deoxythymidine-5'-monophosphate (dTMP) while utilizing 5,10-methylenetetrahydrofolate (mTHF) as the methyl donor and reductant in the reaction, yielding dihydrofolate (DHF) as a by-product. This enzymatic reaction provides an intracellular de novo source of dTMP, an essential precursor for DNA biosynthesis.
  Evidence for the pathway: by sequence model
